Organism: Homo sapiens

Components:
PRKCI (Protein kinase C iota type, UniProt P41743)
PARD3 (Partitioning defective 3 homolog, UniProt Q8TEW0)
PARD6B (Partitioning defective 6 homolog beta, UniProt Q9BYG5)

EC: 2.7.11.13
Rhea reactions: RHEA:17989, RHEA:46608
Reactome: R-HSA-419976, R-HSA-419984
Evidence: biological system reconstruction evidence based on paralogy evidence used in manual assertion (ECO:0005546)
References: PMID 18005931

Complex: PAR cell polarity complex, PARD6B-PRKCI variant
Complex Portal accession: CPX-6193
Also called: PAR6-PAR3-aPKC complex; apical polarity complex

Conserved serine/threonine kinase complex that localises at tight junctions where it is required for the establishment of a cell polarity axis during the cell division cycle of epithelial cells.

Properties: Two PAR3 genes (PARD3A-B), three PAR6 (PARD6A,B,G) and two aPKC/PRKC (PRKCI and PRKCZ) genes have been identified in humans. Every PAR6 and PRKC can function as part of the PAR polarity complex, while PARD3B does not seem to interact with aPKC/PRKCs.

Gene Ontology: tight junction (GO:0070160); PAR polarity complex (GO:0120157); protein serine/threonine kinase activity (GO:0004674); establishment or maintenance of epithelial cell apical/basal polarity (GO:0045197)